EC 3.4.23.25: saccharopepsin (BRENDA) (part 2 of 2)
Reaction: Hydrolysis of proteins with broad specificity for peptide bonds. Cleaves -Leu-Leu-/-Val-Tyr bond in a synthetic substrate. Does not act on esters of Tyr or Arg

IC50:
- for IA3 (below 0.1 nM, exact detection impossible); Saccharomyces cerevisiae [Winterburn 2007]

KM:
- 0.00607 mM for Suc-APAKFFRL-4-methylcoumarin 7-amide (pH 4.5, 30°C); Saccharomyces cerevisiae [Kondo 1998]
- 0.00618 mM for (7-methoxycoumarin-4-yl)acetyl-APAKFFRLK-(2,4-dinitrophenyl)-NH2 (pH 4.5, 30°C); Saccharomyces cerevisiae [Kondo 1998]
- 0.01 mM for Ala-Leu-Ser-Ala-Phe-4-(NO2)Phe-Arg-Leu (pH 4.5, 30°C); Saccharomyces cerevisiae [Kondo 1998]
- 0.012 mM for Ala-Pro-Ala-Lys-Phe-(NO2)-Phe-Arg-Leu (pH 4.5, 30°C); Saccharomyces cerevisiae [Kondo 1998]
- 0.012 mM for Ala-Ser-Ala-Asp-Phe-4-(NO2)Phe-Arg-Leu (pH 4.5, 30°C); Saccharomyces cerevisiae [Kondo 1998]
- 0.014 mM for Leu-Ser-Ala-Asp-Phe-4-(NO2)Phe-Arg-Leu (pH 4.5, 30°C); Saccharomyces cerevisiae [Kondo 1998]
- 0.015 mM for Lys-Pro-Ala-Ser-Phe-4-(NO2)Phe-Arg-Leu (pH 4.5, 30°C); Saccharomyces cerevisiae [Kondo 1998]
- 0.015 mM for Ser-Ser-Ala-Asp-Phe-4-(NO2)Phe-Arg-Leu (pH 4.5, 30°C); Saccharomyces cerevisiae [Kondo 1998]
- 0.017 mM for hemoglobin; Saccharomyces cerevisiae [Magni 1982]
- 0.017 mM for Lys-Pro-Ala-Asp-Phe-4-(NO2)Phe-Arg-Leu (pH 4.5, 30°C); Saccharomyces cerevisiae [Kondo 1998]
- 0.017 mM for Lys-Pro-Ala-Leu-Phe-4-(NO2)Phe-Arg-Leu (pH 4.5, 30°C); Saccharomyces cerevisiae [Kondo 1998]
- 0.017 mM for Lys-Pro-Ala-Lys-Phe-4-(NO2)Phe-Leu-Leu (pH 4.5, 30°C); Saccharomyces cerevisiae [Kondo 1998]
- 0.0181 mM for succinyl-LFAEVAYD-7-amido-4-methylcoumarin (pH 4.5, 30°C); Saccharomyces cerevisiae [Kondo 1998]
- 0.019 mM for Gly-Ala-Phe-4-(NO2)Phe-Arg-Leu (pH 4.5, 30°C); Saccharomyces cerevisiae [Kondo 1998]
- 0.02 mM for Arg-Ser-Ala-Asp-Phe-4-(NO2)Phe-Arg-Leu (pH 4.5, 30°C); Saccharomyces cerevisiae [Kondo 1998]
- 0.02 mM for Lys-Pro-Ala-Ala-Phe-4-(NO2)Phe-Arg-Leu (pH 4.5, 30°C); Saccharomyces cerevisiae [Kondo 1998]
- 0.024 mM for Lys-Pro-Ala-Lys-Phe-4-(NO2)Phe-Arg-Asp (pH 4.5, 30°C); Saccharomyces cerevisiae [Kondo 1998]
- 0.026 mM for Asp-Ser-Ala-Asp-Phe-4-(NO2)Phe-Arg-Leu (pH 4.5, 30°C); Saccharomyces cerevisiae [Kondo 1998]
- 0.028 mM for Lys-Pro-Arg-Asp-Phe-4-(NO2)Phe-Arg-Leu (pH 4.5, 30°C); Saccharomyces cerevisiae [Kondo 1998]
- 0.028 mM for Lys-Pro-Asp-Asp-Phe-4-(NO2)Phe-Arg-Leu (pH 4.5, 30°C); Saccharomyces cerevisiae [Kondo 1998]
- 0.03 mM for Lys-Pro-Ala-Lys-Phe-4-(NO2)Phe-Arg-Leu (pH 4.5, 30°C); Saccharomyces cerevisiae [Kondo 1998]
- 0.031 mM for Lys-Leu-Ala-Asp-Phe-4-(NO2)Phe-Arg-Leu (pH 4.5, 30°C); Saccharomyces cerevisiae [Kondo 1998]
- 0.033 mM for Lys-Asp-Ala-Asp-Phe-4-(NO2)Phe-Arg-Leu (pH 4.5, 30°C); Saccharomyces cerevisiae [Kondo 1998]
- 0.037 mM for Lys-Ala-Ala-Asp-Phe-4-(NO2)Phe-Arg-Leu (pH 4.5, 30°C); Saccharomyces cerevisiae [Kondo 1998]
- 0.037 mM for Lys-Ser-Ala-Asp-Phe-4-(NO2)Phe-Arg-Leu (pH 4.5, 30°C); Saccharomyces cerevisiae [Kondo 1998]
- 0.038 mM for Lys-Pro-Leu-Asp-Phe-4-(NO2)Phe-Arg-Leu (pH 4.5, 30°C); Saccharomyces cerevisiae [Kondo 1998]
- 0.0393 mM for succinyl-RFFHLLVY-7-amido-4-methylcoumarin (pH 4.5, 30°C); Saccharomyces cerevisiae [Kondo 1998]
- 0.042 mM for Lys-Pro-Ala-Lys-Phe-4-(NO2)Phe-Ala -Leu (pH 4.5, 30°C); Saccharomyces cerevisiae [Kondo 1998]
- 0.068 mM for Lys-Pro-Ala-Lys-Phe-4-(NO2)Phe-Asp-Leu (pH 4.5, 30°C); Saccharomyces cerevisiae [Kondo 1998]
- 0.073 mM for Lys-Pro-Ala-Lys-Phe-4-(NO2)Phe-Ser-Leu (pH 4.5, 30°C); Saccharomyces cerevisiae [Kondo 1998]
- 0.094 mM for Lys-Arg-Ala-Asp-Phe-4-(NO2)Phe-Arg-Leu (pH 4.5, 30°C); Saccharomyces cerevisiae [Kondo 1998]
- 0.095 mM for Lys-Pro-Ala-Lys-Phe-4-(NO2)Phe-Arg-Ala (pH 4.5, 30°C); Saccharomyces cerevisiae [Kondo 1998]
- 0.097 mM for Lys-Pro-Ala-Arg-Phe-4-(NO2)Phe-Arg-Leu (pH 4.5, 30°C); Saccharomyces cerevisiae [Kondo 1998]
- 0.1 mM for Lys-Pro-Ile-Glu-Phe-L-nitrophenylalanine-Arg-Leu (T222A mutant, pH 4.7); Saccharomyces cerevisiae [Winterburn 2007]
- 0.12 mM for Lys-Pro-Ile-Glu-Phe-L-nitrophenylalanine-Arg-Leu (T287A/P288G mutant, pH 4.7); Saccharomyces cerevisiae [Winterburn 2007]
- 0.126 mM for Lys-Pro-Ala-Lys-Phe-4-(NO2)Phe-Arg-Arg (pH 4.5, 30°C); Saccharomyces cerevisiae [Kondo 1998]
- 0.14 mM for Lys-Pro-Ile-Glu-Phe-L-nitrophenylalanine-Arg-Leu (wild type enzyme, pH 4.7); Saccharomyces cerevisiae [Winterburn 2007]
- 0.25 mM for Lys-Pro-Ala-Lys-Phe-4-(NO2)Phe-Arg-Ser (pH 4.5, 30°C); Saccharomyces cerevisiae [Kondo 1998]
- 0.25 mM for Lys-Pro-Ile-Glu-Phe-L-nitrophenylalanine-Arg-Leu (A213I mutant, pH 4.7); Saccharomyces cerevisiae [Winterburn 2007]

kcat:
- 0.012 s-1 for Ala-Pro-Ala-Lys-Phe-(NO2)-Phe-Arg-Leu (pH 4.5, 30°C); Saccharomyces cerevisiae [Kondo 1998]
- 0.9 s-1 for Lys-Pro-Ala-Lys-Phe-4-(NO2)Phe-Ser-Leu (pH 4.5, 30°C); Saccharomyces cerevisiae [Kondo 1998]
- 1.5 s-1 for Lys-Pro-Ala-Lys-Phe-4-(NO2)Phe-Ala -Leu (pH 4.5, 30°C); Saccharomyces cerevisiae [Kondo 1998]
- 1.7 s-1 for Lys-Pro-Ala-Asp-Phe-4-(NO2)Phe-Arg-Leu (pH 4.5, 30°C); Saccharomyces cerevisiae [Kondo 1998]
- 1.7 s-1 for Lys-Pro-Ala-Lys-Phe-4-(NO2)Phe-Arg-Asp (pH 4.5, 30°C); Saccharomyces cerevisiae [Kondo 1998]
- 1.7 s-1 for Lys-Pro-Ala-Lys-Phe-4-(NO2)Phe-Leu-Leu (pH 4.5, 30°C); Saccharomyces cerevisiae [Kondo 1998]
- 1.9 s-1 for Lys-Pro-Asp-Asp-Phe-4-(NO2)Phe-Arg-Leu (pH 4.5, 30°C); Saccharomyces cerevisiae [Kondo 1998]
- 10.4 s-1 for Lys-Ser-Ala-Asp-Phe-4-(NO2)Phe-Arg-Leu (pH 4.5, 30°C); Saccharomyces cerevisiae [Kondo 1998]
- 10.6 s-1 for Lys-Pro-Leu-Asp-Phe-4-(NO2)Phe-Arg-Leu (pH 4.5, 30°C); Saccharomyces cerevisiae [Kondo 1998]
- 10.9 s-1 for Ala-Leu-Ser-Ala-Phe-4-(NO2)Phe-Arg-Leu (pH 4.5, 30°C); Saccharomyces cerevisiae [Kondo 1998]
- 13.8 s-1 for Leu-Ser-Ala-Asp-Phe-4-(NO2)Phe-Arg-Leu (pH 4.5, 30°C); Saccharomyces cerevisiae [Kondo 1998]
- 14.4 s-1 for Ala-Pro-Ala-Lys-Phe-(NO2)-Phe-Arg-Leu (pH 4.5, 30°C); Saccharomyces cerevisiae [Kondo 1998]
- 14.4 s-1 for Ala-Ser-Ala-Asp-Phe-4-(NO2)Phe-Arg-Leu (pH 4.5, 30°C); Saccharomyces cerevisiae [Kondo 1998]
- 14.7 s-1 for Arg-Ser-Ala-Asp-Phe-4-(NO2)Phe-Arg-Leu (pH 4.5, 30°C); Saccharomyces cerevisiae [Kondo 1998]
- 15.9 s-1 for Lys-Pro-Ala-Ala-Phe-4-(NO2)Phe-Arg-Leu (pH 4.5, 30°C); Saccharomyces cerevisiae [Kondo 1998]
- 18.1 s-1 for (7-methoxycoumarin-4-yl)acetyl-APAKFFRLK(2,4-dinitrophenyl)-NH2 (pH 4.5, 30°C); Saccharomyces cerevisiae [Kondo 1998]
- 18.5 s-1 for Suc-APAKFFRL-4-methylcoumarin 7-amide (pH 4.5, 30°C); Saccharomyces cerevisiae [Kondo 1998]
- 18.6 s-1 for Asp-Ser-Ala-Asp-Phe-4-(NO2)Phe-Arg-Leu (pH 4.5, 30°C); Saccharomyces cerevisiae [Kondo 1998]
- 19.7 s-1 for Gly-Ala-Phe-4-(NO2)Phe-Arg-Leu (pH 4.5, 30°C); Saccharomyces cerevisiae [Kondo 1998]
- 2 s-1 for Lys-Pro-Ala-Lys-Phe-4-(NO2)Phe-Asp-Leu (pH 4.5, 30°C); Saccharomyces cerevisiae [Kondo 1998]
- 2.4 s-1 for Lys-Asp-Ala-Asp-Phe-4-(NO2)Phe-Arg-Leu (pH 4.5, 30°C); Saccharomyces cerevisiae [Kondo 1998]
- 2.7 s-1 for Lys-Pro-Ala-Lys-Phe-4-(NO2)Phe-Arg-Arg (pH 4.5, 30°C); Saccharomyces cerevisiae [Kondo 1998]
- 21 s-1 for Lys-Pro-Ile-Glu-Phe-L-nitrophenylalanine-Arg-Leu (T222A mutant, pH 4.7); Saccharomyces cerevisiae [Winterburn 2007]
- 21 s-1 for Lys-Pro-Ile-Glu-Phe-L-nitrophenylalanine-Arg-Leu (T287A/P288G mutant, pH 4.7); Saccharomyces cerevisiae [Winterburn 2007]
- 3.13 s-1 for succinyl-LFAEVAYD-7-amido-4-methylcoumarin (pH 4.5, 30°C); Saccharomyces cerevisiae [Kondo 1998]
- 3.3 s-1 for Lys-Pro-Arg-Asp-Phe-4-(NO2)Phe-Arg-Leu (pH 4.5, 30°C); Saccharomyces cerevisiae [Kondo 1998]
- 3.5 s-1 for Lys-Leu-Ala-Asp-Phe-4-(NO2)Phe-Arg-Leu (pH 4.5, 30°C); Saccharomyces cerevisiae [Kondo 1998]
- 3.73 s-1 for succinyl-LFAEVAYD-7-amido-4-methylcoumarin (pH 4.5, 30°C); Saccharomyces cerevisiae [Kondo 1998]
- 4 s-1 for Lys-Pro-Ala-Lys-Phe-4-(NO2)Phe-Arg-Leu (pH 4.5, 30°C); Saccharomyces cerevisiae [Kondo 1998]
- 4.7 s-1 for Lys-Pro-Ala-Lys-Phe-4-(NO2)Phe-Arg-Ser (pH 4.5, 30°C); Saccharomyces cerevisiae [Kondo 1998]
- 44 s-1 for Lys-Pro-Ile-Glu-Phe-L-nitrophenylalanine-Arg-Leu (wild type enzyme, pH 4.7); Saccharomyces cerevisiae [Winterburn 2007]
- 5.8 s-1 for Lys-Arg-Ala-Asp-Phe-4-(NO2)Phe-Arg-Leu (pH 4.5, 30°C); Saccharomyces cerevisiae [Kondo 1998]
- 6.6 s-1 for Ser-Ser-Ala-Asp-Phe-4-(NO2)Phe-Arg-Leu (pH 4.5, 30°C); Saccharomyces cerevisiae [Kondo 1998]
- 6.7 s-1 for Lys-Ala-Ala-Asp-Phe-4-(NO2)Phe-Arg-Leu (pH 4.5, 30°C); Saccharomyces cerevisiae [Kondo 1998]
- 6.7 s-1 for Lys-Pro-Ala-Lys-Phe-4-(NO2)Phe-Arg-Ala (pH 4.5, 30°C); Saccharomyces cerevisiae [Kondo 1998]
- 6.7 s-1 for Lys-Pro-Ala-Ser-Phe-4-(NO2)Phe-Arg-Leu (pH 4.5, 30°C); Saccharomyces cerevisiae [Kondo 1998]
- 66 s-1 for Lys-Pro-Ile-Glu-Phe-L-nitrophenylalanine-Arg-Leu (A213I mutant, pH 4.7); Saccharomyces cerevisiae [Winterburn 2007]
- 8.25 s-1 for succinyl-RFFHLLVY-7-amido-4-methylcoumarin (pH 4.5, 30°C); Saccharomyces cerevisiae [Kondo 1998]
- 8.4 s-1 for Lys-Pro-Ala-Leu-Phe-4-(NO2)Phe-Arg-Leu (pH 4.5, 30°C); Saccharomyces cerevisiae [Kondo 1998]
- 9.4 s-1 for Lys-Pro-Ala-Arg-Phe-4-(NO2)Phe-Arg-Leu (pH 4.5, 30°C); Saccharomyces cerevisiae [Kondo 1998]

Function:
- metabolism (the enzyme is responsible for formation of the Spt-Ada-Gcn5 acetyltransferase (SAGA)-related SALSA/SAGA-like (SLIK) protein complex); Saccharomyces cerevisiae [Spedale 2010]
- physiological function (Pep4p has a role in mitochondrial degradation. Depletion and overexpression of Pep4p delays and enhances mitochondrial degradation, respectively); Saccharomyces cerevisiae [Pereira 2010]

Expression:
- down-regulated (overexpression of the actin-severing protein cofilin reduces enzyme expression and excretion. Overexpression of Golgi apparatus-localized Ca2+ ATPase Pmr1 reduces enzyme excretion); Saccharomyces cerevisiae [Song 2019]
- the enzyme activity increases with increasing concentrations of 8-20% (w/v) D-glucose (up-regulated); Saccharomyces cerevisiae [Dong 2015]

Localisation:
- synthesized as an inactive precursor (zymogen), termed preproPrA, which transits to the endoplasmic reticulum where the protein is glycosylated and a hydrophobic signal peptide of the 22 amino acid is removed, the protein is then transported to the Golgi complex, where the carbohydrate side chains are modified by mannosyltransferases, the resulting 52 kDa proPrA is transported through the endosome to the vacuole, where a 54-amino acid propeptide is removed, yielding the mature 42 kDa proteinase; Saccharomyces cerevisiae [Parr 2007]
- cell surface; Saccharomyces cerevisiae [Chen 2017, Song 2017]
- cytosol; Saccharomyces cerevisiae [Badasso 2000]
- cytosol (Pep4p is released from the vacuole into the cytosol in response to acetic acid treatment); Saccharomyces cerevisiae [Pereira 2010]
- extracellular (overexpression results in secretion); Saccharomyces cerevisiae [Pedersen 1993]
- vacuole; Saccharomyces cerevisiae [Badasso 2000, Parr 2007, Marques 2006, Pereira 2010, Chen 2017, Song 2017]
- vacuole (lysosome-like vacuole); Saccharomyces cerevisiae [Ammerer 1986, Mechler 1982, Rothman 1986]
- vacuole (lysozyme-like vacuole); Saccharomyces cerevisiae [Kondo 1998]
- vacuole (mature protein); Saccharomyces cerevisiae [Kato 2006]

Source tissue:
- culture medium; Saccharomyces cerevisiae [Pedersen 1993]

Post-translational modification:
- glycoprotein; Saccharomyces cerevisiae [Song 2017]
- glycoprotein (contains 7.5% w/w mannose and 1% of glucosamine and galactosamine); Saccharomyces cerevisiae [Meussendoerffer 1980]
- glycoprotein (contains 8.5% neutral sugar and 1% glucosamine attached to asparagines in positions 67 and 267); Saccharomyces cerevisiae [Dreyer 1986]
- glycoprotein (contains N-linked carbohydrate which is apparently not required for processing); Saccharomyces cerevisiae [Mechler 1982]
- glycoprotein (contains asparagine-linked carbohydrate at position 67); Saccharomyces cerevisiae [Dreyer 1985b]
- glycoprotein (contains carbohydrate moieties at Asn68 and Asn269); Saccharomyces cerevisiae [Pedersen 1993]
- glycoprotein (glycosylation at Asn67 and Asn266); Saccharomyces cerevisiae [Parr 2007]
- glycoprotein (sugar content: 8.3%); Saccharomyces cerevisiae [Magni 1982]
- proteolytic modification (presence of putative propeptide of 55 amino acids with dibasic peptide processing site); Ogataea angusta [Bae 2005]

Variants:
- enzyme disruption mutant, significantly reduced level of carboxypeptidase Y activity. Overproduction of enzyme leads to sectretion into growth medium; Ogataea angusta [Bae 2005]
- A213I (increased Km and 50% higher turnover than wild type enzyme); Saccharomyces cerevisiae [Winterburn 2007]
- D294A (inactive); Saccharomyces cerevisiae [Spedale 2010]
- T222A (50% of wild type turnover); Saccharomyces cerevisiae [Winterburn 2007]
- T287A/P288G (50% of wild type turnover); Saccharomyces cerevisiae [Winterburn 2007]

Subunits:
- in PrB-deficient strains PrA maturation is delayed and a mature pseudo-form of PrA with a molecular weight of 43000 Da is detected; Saccharomyces cerevisiae [Parr 2007]
- x * 42000, mature enzyme, SDS-PAGE; Saccharomyces cerevisiae [Song 2017]
- x * 52000, proenzyme, SDS-PAGE; Saccharomyces cerevisiae [Song 2017]
- monomer; Saccharomyces cerevisiae [Cronin 2000]
- monomer (1 * 41700, Saccharomyces cerevisiae, SDS-PAGE); Saccharomyces cerevisiae [Meussendoerffer 1980]
- monomer (1 * 42000, SDS-PAGE, native mass by gel filtration); Debaryomyces hansenii [Bolumar 2008]
- monomer (1 * 42000, Saccharomyces cerevisiae, SDS-PAGE); Saccharomyces cerevisiae [Pedersen 1993]
- monomer (1 * 45000, Saccharomyces cerevisiae, SDS-PAGE); Saccharomyces cerevisiae [Magni 1982]
- monomer (1 * 45000, Saccharomyces cerevisiae, enzyme form A', SDS-PAGE); Saccharomyces cerevisiae [Nowak 1989]
- monomer (1 * 54000, Saccharomyces cerevisiae, enzyme form A, SDS-PAGE); Saccharomyces cerevisiae [Nowak 1989]
- monomer (synthesized as inactive precursor of 405 residues with an apparent molecular weight of 52000 Da, mature nonglycosylated form of PrA has a molecular weight of 35800 Da, mature glycosylated form of PrA has a molecular weight of 41500 Da); Saccharomyces cerevisiae [Parr 2007]
- x * 42000, mature enzyme, SDS-PAGE; Saccharomyces cerevisiae [Dong 2015]
- x * 52000, proenzyme, SDS-PAGE; Saccharomyces cerevisiae [Dong 2015]

Molecular weight:
- a precursor of MW 52000 is processed to the mature form of 42000 MW; Saccharomyces cerevisiae [Mechler 1982]
- homology to: mammalian aspartyl proteases such as pepsin, renin and cathepsin; Saccharomyces cerevisiae [Ammerer 1986]
- partial primary structure; Saccharomyces cerevisiae [Dreyer 1985b]
- primary structure; Saccharomyces cerevisiae [Dreyer 1986]
- proteinase A is synthesized as a 405-amino-acid precursor which is proteolytically converted to the 329-amino-acid mature enzyme; Saccharomyces cerevisiae [Ammerer 1986]
- 40760 Da (laser desorption mass spectroscopy, a second form with MW 38132 isolated from the culture medium is an underglycosylated form lacking the carbohydrate moiety at Asn269); Saccharomyces cerevisiae [Pedersen 1993]
- 41400 Da (sedimentation-diffusion equilibrium ultracentrifugation); Saccharomyces cerevisiae [Meussendoerffer 1980]
- 41700 Da (1 * 41700, Saccharomyces cerevisiae, SDS-PAGE); Saccharomyces cerevisiae [Meussendoerffer 1980]
- 42000 Da; Saccharomyces cerevisiae [Cronin 2000]
- 42000 Da (1 * 42000, SDS-PAGE, native mass by gel filtration); Debaryomyces hansenii [Bolumar 2008]
- 42000 Da (1 * 42000, Saccharomyces cerevisiae, SDS-PAGE); Saccharomyces cerevisiae [Pedersen 1993]
- 42000 Da (enzyme form A', gel filtration); Saccharomyces cerevisiae [Nowak 1989]
- 43000 Da; Saccharomyces cerevisiae [Badasso 2000]
- 45000 Da (1 * 45000, Saccharomyces cerevisiae, enzyme form A, SDS-PAGE); Saccharomyces cerevisiae [Nowak 1989]
- 45000 Da (gel filtration); Saccharomyces cerevisiae [Magni 1982]
- 49000 Da (enzyme form A, gel filtration); Saccharomyces cerevisiae [Nowak 1989]
- 54000 Da (1 * 54000, Saccharomyces cerevisiae, enzyme form A, SDS-PAGE); Saccharomyces cerevisiae [Nowak 1989]
- 55000 Da (gel filtration); Debaryomyces hansenii [Bolumar 2008]

pH optimum:
- the pH-optimum for hydrolysis of protein substrates can be shifted to about 5 with 4-6 M urea; Saccharomyces cerevisiae [Nowak 1989]
- 2.3; Aspergillus phoenicis [Tello-Solis 2001]
- 2.4 (casein, azocasein); Saccharomyces cerevisiae [Magni 1982]
- 2.4-2.8 (and 5.5-6.0, casein); Saccharomyces cerevisiae [Nowak 1989]
- 2.7-3.2 (hemoglobin); Saccharomyces cerevisiae [Nowak 1989]
- 3 (for haemoglobin cleavage); Saccharomyces cerevisiae [Cronin 2000]
- 3 (hemoglobin); Saccharomyces cerevisiae [Meussendoerffer 1980]
- 3.2 (hemoglobin); Saccharomyces cerevisiae [Magni 1982]
- 4.5; Saccharomyces cerevisiae [Kondo 1998]
- 4.7 (inactivation of nucleosidase); Saccharomyces cerevisiae [Magni 1982]
- 5-5.5 (succinyl-Arg-Pro-Phe-His-Leu-Leu-Val-Tyr 4-methylcoumarin 7-amide); Saccharomyces cerevisiae [Yokosawa 1983]
- 5-6; Debaryomyces hansenii [Bolumar 2008]
- 5.5-6 (and 2.4-2.8, casein); Saccharomyces cerevisiae [Nowak 1989]
- 6 (casein, azocasein); Saccharomyces cerevisiae [Meussendoerffer 1980]

pH range:
- 1-5; Aspergillus phoenicis [Tello-Solis 2001]
- 2-8; Saccharomyces cerevisiae [Kondo 1998]
- 4-6.5 (4: about 50% of activity maximum, 6.5: about 30% of activity maximum); Saccharomyces cerevisiae [Yokosawa 1983]
- 4-8 (very low activity at other pH); Debaryomyces hansenii [Bolumar 2008]

Temperature optimum:
- 25 °C (assay at); Saccharomyces cerevisiae [Meussendoerffer 1980, Yokosawa 1983]

pH stability:
- 3 (25°C, 48 h, 80% loss of activity); Saccharomyces cerevisiae [Meussendoerffer 1980]
- 3.6-6.8 (37°C, optimal pH for stability); Saccharomyces cerevisiae [Nowak 1989]
- 4-6 (25°C, stable); Saccharomyces cerevisiae [Meussendoerffer 1980]
- 5.5 (2 h, stable below 45°C); Saccharomyces cerevisiae [Meussendoerffer 1980]

Thermal stability:
- 25 °C (pH 4-6: stable, pH 3: 80% loss of activity); Saccharomyces cerevisiae [Meussendoerffer 1980]
- 25-45 °C (the enzyme is stable at temperatures lower than 45°C and pH 5.5 and at 25°C and pH of 5.0-6.0); Saccharomyces cerevisiae [Song 2017]
- 45 °C (pH 5.5, 2 h, stable below); Saccharomyces cerevisiae [Meussendoerffer 1980]

Stability:
- lyophilization inactivates; Saccharomyces cerevisiae [Magni 1982]
- Quite stable in concentrated solutions of urea, retains full activity after 1 h at 4°C in 6 M urea at pH 6.0, significant loss of activity at pH 5.0 and 7.0; Saccharomyces cerevisiae [Meussendoerffer 1980]
- repeated freezing and thawing inactivates; Saccharomyces cerevisiae [Magni 1982]

Storage:
- -20°C or 0°C, 0.05 M potassium phosphate buffer, pH 6.7, stable for many months; Saccharomyces cerevisiae [Nowak 1989]
- -20°C, 50 mM imidazole buffer, pH 7.0, after 3 years, 40% of the original activity is retained; Saccharomyces cerevisiae [Magni 1982]

Crystal structure:
- bound to inhibitor protein IA3, vapor diffusion, space group P6(2)22, unit cell dimensions a = b = 192.66 A, c = 52.09 A; Saccharomyces cerevisiae [Li 2000]
- crystallized with and without non-hydrolyzable transition-state analogue inhibitors; Saccharomyces cerevisiae [Badasso 1993]
- in complex with natural aspartic proteinase in hibitor IA3, space group P6(2)22, with unit-cell parameters a : b : 192.1 A, c : 59.80 A, native saccharopepsin crystals belongs to the orthorhombic space group I2(1)2(1)2(1) with unit-cell parameters a : 101.4 A, b 0 128.7 A, c : 155.4 A, in complex with CP81,282 and PD130,327 trigonal space group P3(2)21, with unit-cell parameters a 0 b : 87.4 A, c : 110.2 A; Saccharomyces cerevisiae [Badasso 2000]
- structures of the native enzyme solved by molecular replacement in monoclinic and trygonal crystal forms, trigonal space group P3(2)21, cell dimensions a = b = 84.6 A, c = 108.7 A, monoclinic space group P2(1), cell dimensions a = 82.97 A, b = 49.08 A, c = 94.69 A; Saccharomyces cerevisiae [Gustchina 2002]
- vapour diffusion, space group P3(2)21, in complex with inhibitor CP-81,198 unit cell dimensions a : b : 86.8 A, c : 110.2 A, in complex with inhibitor CP-108,420 unit cell dimensions a : b : 86.9 A, c : 110.2 A, in complex with inhibitor CP-72,647 unit cell dimensions a : b : 86.4 A, c : 109.9 A, in complex with inhibitor PD-129,541 unit cell dimensions a : b : 87.3 A, c : 110.7 A, in complex with inhibitor PD-133,450 unit cell dimensions a : b : 86.9 A, c : 110.2 A; Saccharomyces cerevisiae [Cronin 2000]

Cloning:
- construction of different PEP4, PRB1, and PRC1 deficiency mutants; Saccharomyces cerevisiae [Kato 2006]
- expression in Xenopus oocytes; Saccharomyces cerevisiae [Faust 1989]
- overproduction-induced mislocation of the enzyme protein allows isolation of its structural gene; Saccharomyces cerevisiae [Rothman 1986]

Purification:
- large scale; Saccharomyces cerevisiae [Dreyer 1986]
- Sephadex G-25gel filtration; Saccharomyces cerevisiae [Dong 2015]

Application:
- food industry (important for the nitrogen release during alcoholic fermentation in wine production which is required for subsequent malolactic fermentation by Oenococcus oeni); Saccharomyces cerevisiae [Guilloux-Benatier 2006]
- food industry (possibly involved in ripening processes of fermented meat products); Debaryomyces hansenii [Bolumar 2008]
- food industry (the enzyme is detrimental to beer foam stability); Saccharomyces cerevisiae [Chen 2017]
- food industry (the enzyme significantly affects the safety and quality of alcoholic drinks, especially the foam stability of beer); Saccharomyces cerevisiae [Song 2017]
- medicine (important in a number of pathological processes, including gastric ulcers, Alzheimer's disease, hypertension, malaria, and AIDS); Saccharomyces cerevisiae [Gustchina 2002]
- medicine (participates in a variety of physiological processes, and the onset of pathological conditions such as hypertension, gastric ulcers, and neoplastic diseases may be related to changes in the level of activity); Saccharomyces cerevisiae [Phylip 2001]

Names used:
- Acid protease; Aspergillus phoenicis [Tello-Solis 2001]
- Aspartic proteinase; Saccharomyces cerevisiae [Badasso 2000, Gustchina 2002, Cater 2002, Phylip 2001, Li 2000]
- Pep4; Saccharomyces cerevisiae [Kato 2006, Spedale 2010, Pereira 2010, Chen 2017, Song 2017]
- PEP4 gene product; Saccharomyces cerevisiae [Guilloux-Benatier 2006, Marques 2006]
- PEP4 gene product (PEP4 gene encodes the inactive preproenzyme); Saccharomyces cerevisiae [Kato 2006]
- Pep4p; Saccharomyces cerevisiae [Marques 2006]
- Pep4p vacuolar proteinase; Saccharomyces cerevisiae [Marques 2006]
- pepsin-like aspartic proteinase; Saccharomyces cerevisiae [Parr 2007]
- PRA; Saccharomyces cerevisiae, Debaryomyces hansenii [Kondo 1998, Parr 2007, Kato 2006, Bolumar 2008, Guilloux-Benatier 2006, Chen 2017, Song 2019, Song 2017]
- preproPrA (inactive non-glycosylated precursor); Saccharomyces cerevisiae [Parr 2007]
- proPrA (inactive glycosylated precursor); Saccharomyces cerevisiae [Parr 2007]
- Protease A (aspartic protease); Debaryomyces hansenii [Bolumar 2008]
- Proteinase A; Saccharomyces cerevisiae [Gustchina 2002, Kondo 1998, Phylip 2001, Cronin 2000, Li 2000, Parr 2007, Kato 2006, Guilloux-Benatier 2006, Marques 2006, Chen 2017, Song 2019, Dong 2015, Song 2017]
- Proteinase A (use of recommended name should be favored); Saccharomyces cerevisiae [Winterburn 2007]
- proteinase A precursor (inactive, maturation into active enzyme required proteinase B activity, 405 residues long precursor and 329 residues for the mature protein (77-405)); Saccharomyces cerevisiae [Parr 2007]
- proteinase-A; Saccharomyces cerevisiae [Badasso 2000]
- pseudo-proteinase A (active form of the enzyme resulting from autoactivation); Saccharomyces cerevisiae [Parr 2007]
- saccharopepsin; Saccharomyces cerevisiae [Narayanan 2008]
- vacuolar aspartic proteinase; Saccharomyces cerevisiae [Badasso 2000, Cronin 2000]
- yeast aspartic proteinase A; Saccharomyces cerevisiae [Narayanan 2008]
- yeast proteinase; Saccharomyces cerevisiae [Cronin 2000]
- Yeast proteinase A; Saccharomyces cerevisiae [Cater 2002]

Organism:
- expression in Xenopus oocytes; Saccharomyces cerevisiae [Faust 1989]

References:
[Ammerer 1986] Ammerer, G.; Hunter, C.P.; Rothman, J.H.; Saari, G.C.; Valls, L.A.; Stevens, T.H. PEP4 gene of Saccharomyces cerevisiae encodes proteinase A, a vacuolar enzyme required for processing of vacuolar precursors (1986), Mol. Cell. Biol., 6, 2490-2499.
[Meussendoerffer 1980] Meussendoerffer, F.; Tortora, P.; Holzer, H. Purification and properties of proteinase A from yeast (1980), J. Biol. Chem., 255, 12087-12093.
[Mechler 1982] Mechler, B.; Muller, M.; Muller, H.; Meussendoerffer, F.; Wolf, D.H. In vivo biosynthesis of the vacuolar proteinases A and B in the yeast Saccharomyces cerevisiae (1982), J. Biol. Chem., 257, 11203-11206.
[Rothman 1986] Rothman, J.H.; Hunter, C.P.; Valls, L.A.; Stevens, T.H. Overproduction-induced mislocalization of a yeast vacuolar protein allows isolation of its structural gene (1986), Proc. Natl. Acad. Sci. USA, 83, 3248-3252.
[Dreyer 1985b] Dreyer, T.; Svendsen, I.; Ottesen, M. Partial primary structure and substance specificity of proteinase A from Saccharomyces cerevisiae (1985), Biochem. Soc. Trans., 13, 1142-1143.
[Pedersen 1993] Pedersen, J.; Biedermann, K. Characterization of proteinase A glycoforms from recombinant Saccharomyces cerevisiae (1993), Biotechnol. Appl. Biochem., 18, 377-388.
[Yokosawa 1983] Yokosawa, H.; Ito, H.; Murata, S.; Ishii, S.I. Purification and fluorometric assay of proteinase A from yeast (1983), Anal. Biochem., 134, 210-215.
[Badasso 1993] Badasso, M.; Wood, S.P.; Aguilar, C.; Cooper, J.B.; Blundell, T.L. Crystallization and preliminary crystallographic characterization of aspartic proteinase-A from bakers yeast and its complexes with inhibitors (1993), J. Mol. Biol., 232, 701-703.
[Faust 1989] Faust, P.L.; Kornfeld, S. Expression of the yeast aspartyl protease, proteinase A. Phosphorylation and binding to the mannose 6-phosphate receptor are altered by addition of cathepsin D sequences (1989), J. Biol. Chem., 264, 479-488.
[Magni 1982] Magni, G.; Natalini, P.; Santarelli, I.; Vita, A. Bakers yeast protease A purification and enzymatic and molecular properties (1982), Arch. Biochem. Biophys., 213, 426-433.
[Nowak 1989] Nowak, J.; Tsai, H. Purification and properties of three endopeptidases from baker's yeast (1989), Can. J. Microbiol., 35, 295-303.
[Dreyer 1986] Dreyer, T.; Halkier, B.; Svendsen, I.; Ottesen, M. Primary structure of the aspartic proteinase A from Saccharomyces cerevisiae (1986), Carlsberg Res. Commun., 51, 27-41.
[Badasso 2000] Badasso, M.O.; Read, J.A.; Dhanaraj, V.; Cooper, J.B.; Wood, S.P.; Blundell, T.L.; Dreyer, T.; Winther, J. Purification, co-crystallization and preliminary X--ray analysis of the natural aspartic proteinase inhibitor IA3 complexed with saccharopepsin from Saccharomyces cerevisiae (2000), Acta Crystallogr. Sect. D, 56, 915-917.
[Gustchina 2002] Gustchina, A.; Li, M.; Phylip, L.H.; Lees, W.E.; Kay, J.; Wlodawer, A. An unusual orientation for Tyr75 in the active site of the aspartic proteinase from Saccharomyces cerevisiae (2002), Biochem. Biophys. Res. Commun., 295, 1020-1026.
[Cater 2002] Cater, S.A.; Lees, W.E.; Hill, J.; Brzin, J.; Kay, J.; Phylip, L.H. Aspartic proteinase inhibitors from tomato and potato are more potent against yeast proteinase A than cathepsin D (2002), Biochim. Biophys. Acta, 1596, 76-82.
[Kondo 1998] Kondo, H.; Shibano, Y.; Amachi, T.; Cronin, N.; Oda, K.; Dunn, B.M. Substrate specificities and kinetic properties of proteinase A from the yeast Saccharomyces cerevisiae and the development of a novel substrate (1998), J. Biochem., 124, 141-147.
[Phylip 2001] Phylip, L.H.; Lees, W.E.; Brownsey, B.G.; Bur, D.; Dunn, B.M.; Winther, J.R.; Gustchina, A.; Li, M.; Copeland, T.; Wlodawer, A.; Kay, J. The potency and specificity of the interaction between the IA3 inhibitor and its target aspartic proteinase from Saccharomyces cerevisiae (2001), J. Biol. Chem., 276, 2023-2030.
[Cronin 2000] Cronin, N.B.; Badasso, M.O.; Tickle, J.; Dreyer, T.; Hoover, D.J.; Rosati, R.L.; Humblet, C.C.; Lunney, E.A.; Cooper, J.B. X-ray structures of five renin inhibitors bound to saccharopepsin: exploration of active-site specificity (2000), J. Mol. Biol., 303, 745-760.
[Li 2000] Li, M.; Phylip, L.H.; Lees, W.E.; Winther, J.R.; Dunn, B.M.; Wlodawer, A.; Kay, J.; Gustchina, A. The aspartic proteinase from Saccharomyces cerevisiae folds its own inhibitor into a helix (2000), Nat. Struct. Biol., 7, 113-117.
[Tello-Solis 2001] Tello-Solis, S.R. Effect of the pH in the conformation and activity of the acid protease from Aspergillus saitoi (2001), Protein Pept. Lett., 8, 101-108.
[Bae 2005] Bae, J.H.; Sohn, J.H.; Rhee, S.K.; Choi, E.S. Cloning and characterization of the Hansenula polymorpha PEP4 gene encoding proteinase A (2005), Yeast, 22, 13-19.
[Parr 2007] Parr, C.L.; Keates, R.A.; Bryksa, B.C.; Ogawa, M.; Yada, R.Y. The structure and function of Saccharomyces cerevisiae proteinase A (2007), Yeast, 24, 467-480.
[Kato 2006] Kato, M.; Kuzuhara, Y.; Maeda, H.; Shiraga, S.; Ueda, M. Analysis of a processing system for proteases using yeast cell surface engineering: conversion of precursor of proteinase A to active proteinase A (2006), Appl. Microbiol. Biotechnol., 72, 1229-1237.
[Bolumar 2008] Bolumar, T.; Sanz, Y.; Aristoy, M.C.; Toldra, F. Purification and characterisation of proteases A and D from Debaryomyces hansenii (2008), Int. J. Food Microbiol., 124, 135-141.
[Guilloux-Benatier 2006] Guilloux-Benatier, M.; Remize, F.; Gal, L.; Guzzo, J.; Alexandre, H. Effects of yeast proteolytic activity on Oenococcus oeni and malolactic fermentation (2006), FEMS Microbiol. Lett., 263, 183-188.
[Winterburn 2007] Winterburn, T.J.; Wyatt, D.M.; Phylip, L.H.; Bur, D.; Harrison, R.J.; Berry, C.; Kay, J. Key features determining the specificity of aspartic proteinase inhibition by the helix-forming IA3 polypeptide (2007), J. Biol. Chem., 282, 6508-6516.
[Marques 2006] Marques, M.; Mojzita, D.; Amorim, M.A.; Almeida, T.; Hohmann, S.; Moradas-Ferreira, P.; Costa, V. The Pep4p vacuolar proteinase contributes to the turnover of oxidized proteins but PEP4 overexpression is not sufficient to increase chronological lifespan in Saccharomyces cerevisiae (2006), Microbiology, 152, 3595-3605.
[Narayanan 2008] Narayanan, R.; Ganesh, O.K.; Edison, A.S.; Hagen, S.J. Kinetics of folding and binding of an intrinsically disordered protein: the inhibitor of yeast aspartic proteinase YPrA (2008), J. Am. Chem. Soc., 130, 11477-11485.
[Spedale 2010] Spedale, G.; Mischerikow, N.; Heck, A.; Marc Timmers, H.; Pim Pijnappel, W. Identification of Pep4p as the protease responsible for formation of the SAGA-related SLIK protein complex (2010), J. Biol. Chem., 285, 22793-22799.
[Pereira 2010] Pereira, C.; Chaves, S.; Alves, S.; Salin, B.; Camougrand, N.; Manon, S.; Sousa, M.; Corte-Real, M. Mitochondrial degradation in acetic acid-induced yeast apoptosis: The role of Pep4 and the ADP/ATP carrier (2010), Mol. Microbiol., 76, 1398-1410.
[Chen 2017] Chen, Y.; Song, L.; Han, Y.; Liu, M.; Gong, R.; Luo, W.; Guo, X.; Xiao, D. Decreased proteinase A excretion by strengthening its vacuolar sorting and weakening ist constitutive secretion in Saccharomyces cerevisiae (2017), J. Ind. Microbiol. Biotechnol., 44, 149-159 .
[Song 2019] Song, L.; Chen, Y.; Guo, Q.; Huang, S.; Guo, X.; Xiao, D. Regulating the Golgi apparatus sorting of proteinase A to decrease its excretion in Saccharomyces cerevisiae (2019), J. Ind. Microbiol. Biotechnol., 46, 601-612 .
[Dong 2015] Dong, L.; Li, F.; Piao, Y.; Sun, D.; Zhao, R.; Li, C.; Cong, L.; Zhao, C. Characterization of proteinase A excretion from Saccharomyces cerevisiae in high sugar stress conditions (2015), J. Korean Soc. Appl. Biol. Chem., 58, 203-208 .
[Song 2017] Song, L.; Chen, Y.; Du, Y.; Wang, X.; Guo, X.; Dong, J.; Xiao, D. Saccharomyces cerevisiae proteinase A excretion and wine making (2017), World J. Microbiol. Biotechnol., 33, 210 .